OptFlux repository model iCM925: Cysteine and methionine metabolism
Organism: an organism that the file does not name
24 reactions and 30 genes.

1. 3SALATA
   3sala + akg + h <=> 3snpyr + glu-L  (cytoplasm)
   Genes: Cbei_4316 or Cbei_4794

2. Cysteine transaminase, EC 2.6.1.1, 2.6.1.3
   akg + cys-L <=> glu-L + mercppyr  (cytoplasm)
   Genes: Cbei_4316 or Cbei_4794

3. L-Cysteate:2-oxoglutarate aminotransferase, EC 2.6.1.1
   Lcyst + akg <=> 3spyr + glu-L  (cytoplasm)
   Genes: Cbei_4316 or Cbei_4794

4. MCLOR
   mercplac + nad <=> h + mercppyr + nadh  (cytoplasm)
   Genes: Cbei_2789 or Cbei_4903

5. AHSAL
   achms + trdrd + tsul => ac + h + hcys-L + so3 + trdox  (cytoplasm)
   Genes: Cbei_0766 or Cbei_3543

6. Cystathionine b-lyase, EC 4.4.1.8
   hcys-L + nh4 + pyr <=> cyst-L + h2o  (cytoplasm)
   Genes: Cbei_0240 or Cbei_0629

7. Homocysteine S-methyltransferase, EC 2.1.1, 2.1.1.10
   amet + hcys-L => ahcys + h + met-L  (cytoplasm)
   Genes: Cbei_2691 or Cbei_1828 or Cbei_1402

8. AHC
   ahcys + h2o => adn + hcys-L  (cytoplasm)
   Genes: Cbei_2441

9. Homocysteine Methyltransferase, EC 2.1.1.10
   hcys-L + mmet => h + 2 met-L  (cytoplasm)
   Genes: Cbei_2691 or Cbei_1828 or Cbei_1402

10. Methionine adenosyltransferase, EC 2.5.1.6
   atp + h2o + met-L => amet + pi + ppi  (cytoplasm)
   Genes: Cbei_0428 or Cbei_4050

11. Methionine synthase, EC 2.1.1.13
   5mthf + hcys-L => h + met-L + thf  (cytoplasm)
   Genes: Cbei_3100 or Cbei_1401 or Cbei_1402

12. 5 methyltetrahydropteroyltriglutamate homocysteine S methyltransferase, EC 2.1.1.14
   hcys-L + mhpglu => hpglu + met-L  (cytoplasm)
   Genes: Cbei_2330 or Cbei_2329

13. S-adenosylhomocysteine nucleosidase, EC 3.2.2.9
   ahcys + h2o => ade + rhcys  (cytoplasm)
   Genes: Cbei_4917

14. S-ribosylhomocysteine cleavage enzyme, EC 4.4.1.21
   rhcys => dhptd + hcys-L  (cytoplasm)
   Genes: Cbei_1237

15. O acetylhomoserine  thiol  lyase, EC 2.5.1.49
   achms + ch4s => ac + h + met-L  (cytoplasm)
   Genes: Cbei_3543 or Cbei_0766 or Cbei_0609

16. ASAL
   acser + tsul => ac + sulcys  (cytoplasm)
   Genes: Cbei_0630 or Cbei_4356

17. Cysteine Desulfhydrase, EC 4.4.1.1, 4.4.1.28, 4.4.1.8
   cys-L + h2o => h2s + nh4 + pyr  (cytoplasm)
   Genes: Cbei_0240

18. O acetylhomoserine  thiol  lyase, EC 2.5.1.49
   achms + h2s => ac + h + hcys-L  (cytoplasm)
   Genes: Cbei_0766 or Cbei_3543 or Cbei_0609 or Cbei_0622

19. Metb1 (rev), EC 2.5.1.48
   achms + cys-L => ac + cyst-L + h  (cytoplasm)
   Genes: Cbei_0239

20. L-methionine-R-sulfoxide reductase, EC 1.8.4.14
   metsox-S-L + trdrd => h2o + met-L + trdox  (cytoplasm)
   Genes: Cbei_2461 or Cbei_1306

21. Methylthioadenosine nucleosidase, EC 3.2.2.16, 3.2.2.9
   5mta + h2o => 5mtr + ade  (cytoplasm)
   Genes: Cbei_4917

22. L-Serine hydro-lyase, EC 4.3.1.17
   ser-L => 2amac + h2o  (cytoplasm)
   Genes: Cbei_4498 or Cbei_4499

23. O-succinylhomoserine lyase (L-cysteine), EC 2.5.1.48
   cys-L + suchms => cyst-L + h + succ  (cytoplasm)
   Genes: Cbei_0629 or Cbei_0240 or Cbei_0238

24. SHSL4
   h2o + suchms => 2obut + h + nh4 + succ  (cytoplasm)
   Genes: Cbei_0629 or Cbei_0240 or Cbei_0239